iBWG_1329: Extracellular exchange
Organism: Escherichia coli BW2952
384 reactions.

Boundary reactions, extracellular space, leaves the system: Ferrichrome; Ferrichrome minus Fe(III); Fe-enterobactin; Generic ferrioxamine-Fe-III; Ferroxamine minus Fe(3); Formate; D-Fructose; Fructoselysine; D-Fructuronate; Agmatine; L-Fucose; 2-Oxoglutarate; Beta-Alanine; Fumarate; D-Alanine; L-Alanine; D-Alanyl-D-alanine; D-Allose; Allantoin; AMP; Fusidic acid; N-Acetyl-D-glucosamine(anhydrous)N-Acetylmuramic acid; L-Arabinose; Arbutin; D-Glucose 1-phosphate; Aerobactin minus Fe3; Aerobactin; (R)-Propane-1,2-diol; (S)-Propane-1,2-diol; 1,4-alpha-D-glucan; 1,5-Diaminopentane; 2',3'-Cyclic AMP; 2',3'-Cyclic CMP; 2',3'-Cyclic GMP; 2',3'-Cyclic UMP; L-Arginine; L-Ascorbate; L-Asparagine; Arsenite; L-Aspartate; Biotin; Butyrate (n-C4:0); Butanesulfonate; Cobinamide; 2,3-diaminopropionate; Meso-2,6-Diaminoheptanedioate; 2-Dehydro-3-deoxy-D-gluconate; Cadmium; 3,4-Dihydroxyphenylacetaldehyde; Sn-Glycero-3-phosphocholine; 3 AMP; 3 CMP; Guanosine 3 phosphate; 3-hydroxycinnamic acid; Cys Gly; Choline; N,N'-diacetylchitobiose; Citrate; 3-Hydroxypropanoate; Sn-Glycero-3-phosphoethanolamine; 3-(3-hydroxy-phenyl)propionate; 3 UMP; 4-Aminobutanoate; 4-Hydroxyphenylacetaldehyde; 5-Dehydro-D-gluconate; 5-Methylthio-D-ribose; L-alanine-D-glutamate; Chloramphenicol; CMP; Core oligosaccharide lipid A; Core oligosaccharide lipid A diphosphate; Coprogen; Coprogen unloaded (no Fe(III)); L-alanine-D-glutamate-meso-2,6-diaminoheptanedioate; L-alanine-D-glutamate-meso-2,6-diaminoheptanedioate-D-alanine; L-alanine-L-glutamate; L-Carnitine; Glycerophosphoglycerol; D-Carnitine; Cytosine; Cu+; Acetate; Acetoacetate; Acetaldehyde; N-Acetyl-D-galactosamine; N-Acetyl-D-galactosamine 1-phosphate; Hydrogen cyanide; Sn-Glycero-3-phospho-1-inositol; Cyanate; D-Cysteine; N-Acetyl-D-glucosamine; N-Acetyl-D-glucosamine 1-phosphate; N-Acetyl-D-mannosamine; N-Acetylmuramate; N-Acetylneuraminate; 4-Amino-4-deoxy-L-arabinose modified core oligosaccharide lipid A; O-Acetyl-L-serine; L-Cysteine; Cytidine; Deoxyadenosine; DAMP; Decanoate (n-C10:0); Adenine; Adenosine; Adenosylcobalamin; DCMP; Deoxycytidine; Silver; Glycerophosphoserine; Dodecanoate (n-C12:0); DGMP; D-Glucose 6-phosphate; Deoxyguanosine; Dihydroxyacetone; DIMP C10H12N4O7P; Lipoate; L-Lysine; L-Lyxose; Deoxyinosine; D-Malate; D-Galactose; L-Malate; Dimethyl sulfide; Dimethyl sulfoxide; Dopamine; Maltose; Maltohexaose; Doxorubicin; Maltopentaose; Beta D-Galactose; Maltotriose; Maltotetraose; DTMP; DUMP; Deoxyuridine; (enterobacterial common antigen)x4 core oligosaccharide lipid A; Phosphoethanolamine KDO(2)-lipid (A); Enterochelin; Ethanolamine; D-Mannose; D-Mannose 6-phosphate; 2(alpha-D-Mannosyl)-D-glycerate; Melibiose; Methanol; D-Methionine; L-Methionine; Ethanesulfonate; Ethanol; D-Fructose 6-phosphate; Formaldehyde.

Boundary reactions, extracellular space, leaves the system: L-methionine-R-sulfoxide; L-Methionine Sulfoxide; Alpha-D-Galactose 1-phosphate; Minocycline; Myo-Inositol hexakisphosphate; Fe(III)dicitrate; Ferric 2,3-dihydroxybenzoylserine; S-Methyl-L-methionine; D-Galactarate; D-Mannitol; Fe(III)hydroxamate; Fe(III)hydoxamate, unloaded; Methanesulfonate; D-Galactonate; Nitrous oxide; Nicotinate; NMN; Nitric oxide; Sulfoacetate; D-tartrate; L-tartrate; Taurine; Thiocyanate; Thiamin; L-Threonine; Nitrite; Nitrate; L-Galactonate; Novobiocin; (O16 antigen)x4 core oligosaccharide lipid A; Superoxide anion; L-Threonine O-3-phosphate; Thymine; Thymidine; Trimethylamine; Trimethylamine N-oxide; Octadecanoate (n-C18:0); Octadecenoate (n-C18:1); Galactitol; Octanoate (n-C8:0); Ornithine; Orotate; Trehalose; L-Tryptophan; Thiosulfate; Tetradecanoate (n-C14:0); Phenylacetaldehyde; D-Galacturonate; Phenethylamine; L-Phenylalanine; Protoheme; (R)-Pantothenate; Propionate (n-C3:0); Tetradecenoate (n-C14:1); Tetracycline; Tyramine; L-Tyrosine; Phosphotyrosine; UDP-N-acetyl-D-glucosamine; UDP-N-acetyl-D-galactosamine; Propanal; Phenylpropanoate; Phosphonate; L-Proline; UDPglucose; UDPgalactose; D-Glucosamine; UDP-D-glucuronate; UMP; Uracil; L-Prolinylglycine; Psicoselysine; O-Phospho-L-serine; Putrescine; Pyridoxamine; Urea; Uridine; L-Valine; Pyridoxal; D-Glucosamine 6-phosphate; Pyridoxine; Pyruvate; Quinate; Xanthine; Xanthosine 5'-phosphate; Xanthosine; D-Xylose; L-Xylulose; Alpha-D-Ribose 5-phosphate; Rifampin; D-Ribose; L-Rhamnose; D-Sorbitol; D-Serine; Gamma-butyrobetaine; L-Serine; Shikimate; Sulfur dioxide; Sulfite; GDP; Spermidine; Succinate; Sucrose; D-Gluconate; D-Glucarate; D-Glucuronate; D-Glucuronate 1-phosphate; L-Glutamine; L-Glutamate; Glycine; D-Glyceraldehyde; Glycine betaine; Glycerol; (R)-Glycerate; Glycerol 2-phosphate; Glycerol 3-phosphate; Glycolate; GMP; Guanosine; Oxidized glutathione; Reduced glutathione; GTP; Guanine; Hydrogen; Hydrogen peroxide; Hydrogen sulfide; Hepta-acylated core oligosaccharide lipid A (E. coli); Hepta-acylated KDO(2)-lipid (A); Hexadecanoate (n-C16:0); Hexadecenoate (n-C16:1); Mercury charged 2; L-Histidine; L-Homoserine; Hexanoate (n-C6:0); Hypoxanthine; L-Idonate; L-Isoleucine; IMP; Indole; Myo-Inositol; Inosine; Isethionic acid; KDO(2)-lipid IV(A); D-Lactate; L-Lactate; Lactose; L-Leucine; KDO(2)-lipid (A); Cold adapted KDO(2)-lipid (A); 4-Hydroxyphenylacetate.

Boundary reactions, extracellular space, leaves the system: 4-Aminobenzoate; Cis-Aconitate; Ferrioxamine-B; Tricarballylate; Trithionate; 4-Hydroxy-L-threonine; Ferrioxamine-E-fe; Ferrioxamine-E; Phosphoenolpyruvate; 2-3-dihydroxybenzoylserine trimer; Tetrathionate; Salmochelin-S4; D-Tagatose; Oxaloacetate; Salmochelin-S2-Fe-III; L Cystine; 2-3-dihydroxybenzoylserine trimer-Fe-III; Deoxyribose; Ferrioxamine-B-fe; Salmochelin-S4-Fe-III; D-Glycerate 2-phosphate; Formamide; Membrane LPS mixture; Salmochelin-SX; 2-Aminoethylphosphonate; Isocitrate; O-antigen-x20-core-oligosaccharide-lipid-A; Residual-atoms-of-reaction-DMBZIDSYN; Salmochelin-S2; N Ribosylnicotinamide; Aminoimidazole-riboside; 1-deoxy-D-xylulose; 3-Phospho-D-glycerate; Undecaprenyl diphosphate galactose-rhamnose-mannose-abequose; Ferrioxamine-G-fe; Undecaprenyl diphosphate galactose-rhamnose-mannose-abequose-acetyl; L-gulonate; Ferrioxamine-G; Diacetyl C4H6O2; Cellobiose; R R 2 3 Butanediol C4H10O2; Ribitol; Benzoate; 1,3-Propanediol; D-Arabitol; Iron; KO-KDO-LIPID A; 3 Hydroxyphenylacetic acid; O6 antigen x4 core oligosaccharide lipid A; 4 Hydroxyphenylacetic acid; 3 Nitrotyramine; 6 Aminopenicillanic acid; Penicillin G; Phenylacetic acid; Salicin; D Galactosamine; Raffinose; D Arabinose.

Boundary reactions, extracellular space, both ways: Calcium; Cob(I)alamin; Chloride; CO2; Co2+; Copper; Fe2+; Iron (Fe3+); Magnesium; Manganese; Molybdate; Sodium; Ammonium; Nickel; O2; Phosphate; Tungstate; Zinc; Selenate; Selenite; Sulfate; D-Glucose; H+; H2O; Potassium.

Boundary reactions, extracellular space, closed by default: Chitobiose.